MNXR168362: reaction in the MetaNetX namespace

Reaction: 1,2-dihexadecanoyl-sn-glycero-3-phospho-(1D-myo-inositol-4,5-bisphosphate) + H2O = 1,2-dihexadecanoyl-sn-glycero-3-phospho-(1D-myo-inositol-4-phosphate) + phosphate
Mass and charge balanced.

The same reaction in each source database:
- Rhea 43576: 1,2-dihexadecanoyl-sn-glycero-3-phospho-(1D-myo-inositol-4,5-bisphosphate) + H2O = 1,2-dihexadecanoyl-sn-glycero-3-phospho-(1D-myo-inositol-4-phosphate) + phosphate
